Glucoberteroin (cpd05313) in ModelSEED biochemistry

formula C13H24NO9S3, charge -1, mass 434.0; SMILES CSCCCCC/C(=N/OS(=O)(=O)[O-])S[C@@H]1O[C@H](CO)[C@@H](O)[C@H](O)[C@H]1O; InChIKey MEFPHTVXBPLRLX-CBEPRAPJSA-M

Synonyms: 5-(methylsulfanyl)pentyl-glucosinolate; 5-(methylthio)pentyl-glucosinolate; 5-Methylthiopentyl glucosinolate; 5-methylthiopentylglucosinolate; Glucopyranose, 1-thio-, 1-(6-(methylthio)hexanohydroximate) NO-(hydrogen sulfate), beta-D-; glucopyranose, 1-thio-, 1-(6-(methylthio)hexanohydroximate) NO-(hydrogen sulfate), beta-D-

KEGG C08401; MetaCyc CPDQT-286

Formed in:
- 3-phosphoadenylylsulfate + 5-methylthiopentyldesulfoglucosinolate <=> Adenosine 3-5-bisphosphate + H+ + Glucoberteroin (rxn27056, EC 2.8.2.-)
Consumed in:
- Glucoberteroin <=> Glucoalyssin (rxn27061)
- NADPH + O2 + H+ + Glucoberteroin => H2O + NADP + Glucoalyssin (rxn46901)